RNVU1-30 (Homo sapiens): relations recorded in Comparative Toxicogenomics Database

RNVU1-30 is affected by birabresib [PMID 35486664].